Possible Homo sapiens genes, matched automatically to the figure's text: GPX4, SLC7A11, SLC3A2, DHFR, DHODH, OMP
Possible Mus musculus genes, matched automatically to the figure's text: Gpx4, Slc7a11, Slc3a2, Dhfr, Dhodh, Omp

Caption: Four ferroptosis defense pathways have been found so far, namely, Cyst(e)ine/GSH/GPX4 axis, FSP1-CoQ10-NAD(P)H axis, GCH1/BH4 axis, and DHODH/CoQH2 axis; ① GPX4 specifically catalyzes the loss of oxidative activity of lipid peroxides through glutathione (GSH)-dependent manner, and protects cells from the threat of ferroptosis is the most classic way; ② as a phospholipid peroxidation inhibitor that does not rely on glutathione, FSP1 converts ubiquinone on the cell membrane into reduced ubiquinol, which can inhibit peroxidation and prevent ferroptosis; ③ the GCH1/BH4 pathway acts as an endogenous antioxidant pathway, GCH1 protects cells from ferroptosis primarily through the antioxidant action of BH4; ④ DHODH resists ferroptosis in mitochondria by regulating the production of dihydroubiquinone in the inner membrane of mitochondria.
Paper: Regulatory pathways and drugs associated with ferroptosis in tumors. Dan Wang, et al. Cell Death Dis. 2022 Jun;13(6):544. PMC9187756, F1
Pathway figure: Four ferroptosis defense pathways
